mt-Ta (MGI:MGI:102491)
Organism: Mus musculus
Type: Gene Ontology causal activity model

Annotated activities:
- mt-Ta acts causally upstream of or within translational elongation [PMID 7332926]
- mt-Ta has triplet codon-amino acid adaptor activity [PMID 7332926]
Other statements:
- mt-Ta (located in mitochondrion) [PMID 7332926]